MNXR195876: UDP-N-acetylmuramoyl-L-alanyl-D-glutamyl-meso-2,6-diaminopimelyl-D-alanyl-D-alanine:undecaprenyl-phosphate transferase

Reaction: UMP + di-trans,octa-cis-undecaprenyl diphospho-N-acetyl-alpha-D-muramoyl-L-alanyl-D-glutamyl-meso-2,6-diaminopimeloyl-D-alanyl-D-alanine = di-trans,octa-cis-undecaprenyl phosphate + UDP-N-acetyl-alpha-D-muramoyl-L-alanyl-gamma-D-glutamyl-meso-2,6-diaminopimeloyl-D-alanyl-D-alanine
Mass and charge balanced.
Compounds:
- UMP (MNXM1104823; chebi:57865), C9H11N2O9P, charge -2, SMILES O=C1C=CN([C@@H]2O[C@H](COP(=O)([O-])[O-])[C@@H](O)[C@H]2O)C(=O)N1
- di-trans,octa-cis-undecaprenyl diphospho-N-acetyl-alpha-D-muramoyl-L-alanyl-D-glutamyl-meso-2,6-diaminopimeloyl-D-alanyl-D-alanine (MNXM1371427; chebi:61387), C87H139N7O23P2, charge -4, SMILES CC(=O)N[C@H]1[C@@H](OP(=O)([O-])OP(=O)([O-])OC/C=C(/C)CC/C=C(/C)CC/C=C(/C)CC/C=C(/C)CC/C=C(/C)CC/C=C(/C)CC/C=C(/C)CC/C=C(/C)CC/C=C(\C)CC/C=C(\C)CCC=C(C)C)O[C@H](CO)[C@@H](O)[C@@H]1O[C@H](C)C(=O)N[C@@H](C)C(=O)N[C@H](CCC(=O)N[C@@H](CCC[C@@H]([NH3+])C(=O)[O-])C(=O)N[C@H](C)C(=O)N[C@H](C)C(=O)[O-])C(=O)[O-]
- di-trans,octa-cis-undecaprenyl phosphate (MNXM1372532; chebi:60392), C55H89O4P, charge -2, SMILES CC(C)=CCC/C(C)=C/CC/C(C)=C/CC/C(C)=C\CC/C(C)=C\CC/C(C)=C\CC/C(C)=C\CC/C(C)=C\CC/C(C)=C\CC/C(C)=C\CC/C(C)=C\COP(=O)([O-])[O-]
- UDP-N-acetyl-alpha-D-muramoyl-L-alanyl-gamma-D-glutamyl-meso-2,6-diaminopimeloyl-D-alanyl-D-alanine (MNXM732166; chebi:61386), C41H61N9O28P2, charge -4, SMILES CC(=O)N[C@H]1[C@@H](OP(=O)([O-])OP(=O)([O-])OC[C@H]2O[C@@H](N3C=CC(=O)NC3=O)[C@H](O)[C@@H]2O)O[C@H](CO)[C@@H](O)[C@@H]1O[C@H](C)C(=O)N[C@@H](C)C(=O)N[C@H](CCC(=O)N[C@@H](CCC[C@@H]([NH3+])C(=O)[O-])C(=O)N[C@H](C)C(=O)N[C@H](C)C(=O)[O-])C(=O)[O-]
EC numbers: 2.7.8.13 (phospho-N-acetylmuramoyl-pentapeptide-transferase)

The same reaction in each source database:
- MetaCyc PHOSNACMURPENTATRANS-RXN (UDP-N-acetylmuramoyl-L-alanyl-D-glutamyl-meso-2,6-diaminopimelyl-D-alanyl-D-alanine:undecaprenyl-phosphate transferase): UDP-MurNAc-L-Ala-gamma-D-Glu-meso-DAP-D-Ala-D-Ala + di-trans,octa-cis-undecaprenyl phosphate => Und-PP-MurNAc-L-Ala-gamma-D-Glu-meso-DAP-D-Ala-D-Ala + UMP
- Rhea 28386: UDP-N-acetyl-alpha-D-muramoyl-L-alanyl-gamma-D-glutamyl-meso-2,6-diaminopimeloyl-D-alanyl-D-alanine + di-trans,octa-cis-undecaprenyl phosphate = di-trans,octa-cis-undecaprenyl diphospho-N-acetyl-alpha-D-muramoyl-L-alanyl-D-glutamyl-meso-2,6-diaminopimeloyl-D-alanyl-D-alanine + UMP
- ModelSEED rxn20546 (UDP-N-acetylmuramoyl-L-alanyl-D-glutamyl-meso-2,6-diaminopimelyl-D-alanyl-D-alanine:undecaprenyl-phosphate transferase; PHOSNACMURPENTATRANS-RXN.p): UDP-N-acetylmuramoyl-L-Ala-D-gamma-Glu-6-carboxy-L-Lys-(D-Ala)2 + di-trans,poly-cis-Undecaprenyl phosphate = UMP + Undecaprenyl-diphospho-N-acetylmuramoyl-L-alanyl-D-glutamyl-meso-2-6-diaminopimeloyl-D-alanyl-D-alanine
- ModelSEED rxn38258 (UDP-N-acetylmuramoyl-L-alanyl-D-glutamyl-meso-2,6-diaminopimelyl-D-alanyl-D-alanine:undecaprenyl-phosphate transferase; PHOSNACMURPENTATRANS-RXN.e): UDP-N-acetylmuramoyl-L-Ala-D-gamma-Glu-6-carboxy-L-Lys-(D-Ala)2 + di-trans,poly-cis-Undecaprenyl phosphate = UMP + Undecaprenyl-diphospho-N-acetylmuramoyl-L-alanyl-D-glutamyl-meso-2-6-diaminopimeloyl-D-alanyl-D-alanine
